Organism: Homo sapiens

Subunits:
Ataxin-7 (ATXN7, UniProt O15265). Acts as component of the STAGA transcription coactivator-HAT complex. Mediates the interaction of STAGA complex with the CRX and is involved in CRX-dependent gene activation. Necessary for microtubule cytoskeleton stabilization.
Histone acetyltransferase KAT2A (KAT2A, UniProt Q92830), EC 2.3.1.48. Functions as a histone acetyltransferase (HAT) to promote transcriptional activation. Acetylation of histones gives a specific tag for epigenetic transcription activation. Has significant histone acetyltransferase activity with core histones, but not with nucleosome core particles. In case of HIV-1 infection, it is recruited by the viral protein Tat. Regulates Tat's transactivating activity and may help inducing chromatin remodeling of proviral genes. Component of the ATAC complex, a complex with histone acetyltransferase activity on histones H3 and H4.
Splicing factor 3B subunit 3 (SF3B3, UniProt Q15393). Subunit of the splicing factor SF3B required for 'A' complex assembly formed by the stable binding of U2 snRNP to the branchpoint sequence (BPS) in pre-mRNA. Sequence independent binding of SF3A/SF3B complex upstream of the branch site is essential, it may anchor U2 snRNP to the pre-mRNA. May also be involved in the assembly of the 'E' complex. Belongs also to the minor U12-dependent spliceosome, which is involved in the splicing of rare class of nuclear pre-mRNA intron.
Transcription initiation protein SPT3 homolog (SUPT3H, UniProt O75486). Probable transcriptional activator.
Transcriptional adapter 3 (TADA3, UniProt O75528). Functions as a component of the PCAF complex. The PCAF complex is capable of efficiently acetylating histones in a nucleosomal context. The PCAF complex could be considered as the human version of the yeast SAGA complex. Also known as a coactivator for p53/TP53-dependent transcriptional activation. Component of the ATAC complex, a complex with histone acetyltransferase activity on histones H3 and H4.
Transcription initiation factor TFIID subunit 10 (TAF10, UniProt Q12962). TAFs are components of the transcription factor IID (TFIID) complex, PCAF histone acetylase complex and TBP-free TAFII complex (TFTC). TIIFD is a multimeric protein complex that plays a central role in mediating promoter responses to various activators and repressors.
Transcription initiation factor TFIID subunit 12 (TAF12, UniProt Q16514). TAFs are components of the transcription factor IID (TFIID) complex, PCAF histone acetylase complex and TBP-free TAFII complex (TFTC). TAFs components-TIIFD are essential for mediating regulation of RNA polymerase transcription.
Transcription initiation factor TFIID subunit 13 (TAF13, UniProt Q15543). TFIID beta-specific TAFII.
Transcription initiation factor TFIID subunit 2 (TAF2, UniProt Q6P1X5). Transcription factor TFIID is one of the general factors required for accurate and regulated initiation by RNA polymerase II. TFIID is a multimeric protein complex that plays a central role in mediating promoter responses to various activators and repressors. It requires core promoter-specific cofactors for productive transcription stimulation. TAF2 stabilizes TFIID binding to core promoter.
Transcription initiation factor TFIID subunit 4 (TAF4, UniProt O00268). Makes part of TFIID is a multimeric protein complex that plays a central role in mediating promoter responses to various activators and repressors. Potentiates transcriptional activation by the AF-2S of the retinoic acid, vitamin D3 and thyroid hormone
Transcription initiation factor TFIID subunit 5 (TAF5, UniProt Q15542). TAFs are components of the transcription factor IID (TFIID) complex, PCAF histone acetylase complex and TBP-free TAFII complex (TFTC). TAFs components-TIIFD are essential for mediating regulation of RNA polymerase transcription. TAF5/TAFII100 interacts strongly with the histone H4-related TAF6/TAFII80 and the histone H3-related TAF9/TAFII31, as well as a stable complex comprised of both TAF5/TAFII80 and TAF6/TAFII31. Apparently weaker interactions of TAF5/TAFII100 with TBP, TAF1/TAFII250, TAF11/TAFII28, and TAF12/TAFII20, but not TAF7/TAFII55, also have been observed.
TAF5-like RNA polymerase II p300/CBP-associated factor-associated factor 65 kDa subunit 5L (TAF5L, UniProt O75529). Functions as a component of the PCAF complex. The PCAF complex is capable of efficiently acetylating histones in a nucleosomal context. The PCAF complex could be considered as the human version of the yeast SAGA complex.
Transcription initiation factor TFIID subunit 6 (TAF6, UniProt P49848). TAFs are components of the transcription factor IID (TFIID) complex, PCAF histone acetylase complex and TBP-free TAFII complex (TFTC). TIIFD is multimeric protein complex that plays a central role in mediating promoter responses to various activators and repressors.
TAF6-like RNA polymerase II p300/CBP-associated factor-associated factor 65 kDa subunit 6L (TAF6L, UniProt Q9Y6J9). Functions as a component of the PCAF complex. The PCAF complex is capable of efficiently acetylating histones in a nucleosomal context. The PCAF complex could be considered as the human version of the yeast SAGA complex.
Transcription initiation factor TFIID subunit 7 (TAF7, UniProt Q15545). Functions as a component of the DNA-binding general transcription factor complex TFIID, a multimeric protein complex that plays a central role in mediating promoter responses to various activators and repressors. Present in both of the previously described TFIID species which either lack or contain TAFII30 (TFIID alpha and TFIID beta respectively).
Transcription initiation factor TFIID subunit 9 (TAF9, UniProt Q16594). Essential for cell viability. TAF9 and TAF9B are involved in transcriptional activation as well as repression of distinct but overlapping sets of genes. May have a role in gene regulation associated with apoptosis. TAFs are components of the transcription factor IID (TFIID) complex, the TBP-free TAFII complex (TFTC), the PCAF histone acetylase complex and the STAGA transcription coactivator-HAT complex. TFIID or TFTC are essential for the regulation of RNA polymerase II-mediated transcription.
Transformation/transcription domain-associated protein (TRRAP, UniProt Q9Y4A5). Adapter protein, which is found in various multiprotein chromatin complexes with histone acetyltransferase activity (HAT), which gives a specific tag for epigenetic transcription activation. Component of the NuA4 histone acetyltransferase complex which is responsible for acetylation of nucleosomal histones H4 and H2A. Plays a central role in MYC transcription activation, and also participates in cell transformation by MYC. Required for p53/TP53-, E2F1- and E2F4-mediated transcription activation. Also involved in transcription activation mediated by the adenovirus E1A, a viral oncoprotein that deregulates transcription of key genes. Probably acts by linking transcription factors such as E1A, MYC or E2F1 to HAT complexes such as STAGA thereby allowing transcription activation. Probably not required in the steps following histone acetylation in processes of transcription activation. May be required for the mitotic checkpoint and normal cell cycle progression. Component of a SWR1-like complex that specifically mediates the removal of histone H2A.Z/H2AFZ from the nucleosome.

Enzyme or complex: TFTC complex (TATA-binding protein-free TAF-II-containing complex) 2